A drug

## Properties
  Formula: C14H22N2O3
  Exact mass: 266.1630
  Mol weight: 266.34

## Efficacy
  Vasodilator (coronary)

The drug described above: Trimetazidine (INN)
KEGG drug D08642
Also called: Dilatan (TN)

## Classification
  Anatomical Therapeutic Chemical (ATC) classification > C CARDIOVASCULAR SYSTEM > C01 CARDIAC THERAPY > C01E OTHER CARDIAC PREPARATIONS > C01EB Other cardiac preparations > C01EB15 Trimetazidine

## Comment
  ATC code: C01EB15
  Chemical structure group: DG00244
  Product (DG00244): D01606<JP>

## Cross-references
  CAS: 5011-34-7
  PubChem: 96025325
  LigandBox: D08642
  NIKKAJI: J8.797A
